YDR365W-A (SGD:S000007400)
GO-CAM causal activity model. Organism: Saccharomyces cerevisiae S288C.

Annotated activities:
- YDR365W-A has RNA binding [sequence similarity: PMID 9582191]
- YDR365W-A acts in retrotransposition [sequence similarity: PMID 9582191]
Other statements:
- YDR365W-A (located in retrotransposon nucleocapsid) [sequence similarity: PMID 9582191]